MNXR134256: ATP:myo-inositol 1-phosphotransferase

Reaction: myo-inositol + ATP = 1D-myo-inositol 1-phosphate + H(+) + ADP
Mass and charge balanced.
EC numbers: 2.7.1.64 (inositol 3-kinase)

The same reaction in each source database:
- ModelSEED rxn00878 (ATP:myo-inositol 1-phosphotransferase; R01182): ATP + L-Inositol = ADP + H+ + Inositol 1-phosphate
